RHEA:15125: heparan-alpha-glucosaminide N-acetyltransferase

Enzyme classification: EC 2.3.1.78, heparan-alpha-glucosaminide N-acetyltransferase
Equation: alpha-D-glucosaminyl-[heparan sulfate](n) + acetyl-CoA = N-acetyl-alpha-D-glucosaminyl-[heparan sulfate](n) + CoA + H(+)
Participants:
- alpha-D-glucosaminyl-[heparan sulfate](n): POLYMER:9830; formula C6H14NO5(C12H15NO19S3)n, charge (1)(-4)n; polymer of CHEBI:58388
- acetyl-CoA [acetyl-CoA(4−)]: CHEBI:57288; formula C23H34N7O17P3S, charge -4; SMILES CC(=O)SCCNC(=O)CCNC(=O)[C@H](O)C(C)(C)COP(=O)([O-])OP(=O)([O-])OC[C@H]1O[C@@H](n2cnc3c(N)ncnc32)[C@H](O)[C@@H]1OP(=O)([O-])[O-]
- N-acetyl-alpha-D-glucosaminyl-[heparan sulfate](n): POLYMER:11585; formula C8H15NO6(C12H15NO19S3)n, charge (0)(-4)n; polymer of CHEBI:70974
- CoA [coenzyme A(4−)]: CHEBI:57287; formula C21H32N7O16P3S, charge -4; SMILES CC(C)(COP(=O)([O-])OP(=O)([O-])OC[C@H]1O[C@@H](n2cnc3c(N)ncnc32)[C@H](O)[C@@H]1OP(=O)([O-])[O-])[C@@H](O)C(=O)NCCC(=O)NCCS
- H(+) [hydron]: CHEBI:15378; formula H, charge 1; SMILES [H+]
Status: approved, chemically balanced.
Gene Ontology function: GO:0015019 heparan-alpha-glucosaminide N-acetyltransferase activity
Cross-references: MetaCyc 2.3.1.78-RXN; KEGG R04466

Enzymes curated in Swiss-Prot (2 proteins, 2 organisms):
- Homo sapiens (Human): HGSNAT, Heparan-alpha-glucosaminide N-acetyltransferase (Q68CP4; experimental; PMID:16960811)
- Mus musculus (Mouse): Hgsnat, Heparan-alpha-glucosaminide N-acetyltransferase (Q3UDW8; experimental; PMID:16960811)

Literature: PMID:3897232, PMID:16960811, PMID:3298954, PMID:3733705, PMID:39196614
